Testosterone
Gobiocypris rarus, Comparative Toxicogenomics Database, MeSH D013739

Effects on cell and tissue processes:
- [bisphenol A affects androgen metabolic process] which results in increased abundance of Testosterone, in Tissues (PMID 27183338)
- [bisphenol A affects testosterone biosynthetic process] which results in decreased abundance of Testosterone, in Testis (PMID 35381366)
- [bisphenol A affects testosterone biosynthetic process] which results in decreased abundance of Testosterone, in Plasma (PMID 34678657)
